Organism: Dasypus novemcinctus (Nine-banded armadillo)

Member: Cytochrome c oxidase subunit 1, gene MT-CO1, UniProt O21327, EC 7.1.1.9
  4 Fe(II)-[cytochrome c] + O2 + 8 H(+)(in) => 4 Fe(III)-[cytochrome c] + 2 H2O + 4 H(+)(out) [RHEA:11436]
  Cofactors: heme, Cu cation
  Location: Mitochondrion inner membrane; Multi-pass membrane protein
  Function: Component of the cytochrome c oxidase, the last enzyme in the mitochondrial electron transport chain which drives oxidative phosphorylation. The respiratory chain contains 3 multisubunit complexes succinate dehydrogenase (complex II, CII), ubiquinol-cytochrome c oxidoreductase (cytochrome b-c1 complex, complex III, CIII) and cytochrome c oxidase (complex IV, CIV), that cooperate to transfer electrons derived from NADH and succinate to molecular oxygen, creating an electrochemical gradient over the inner membrane that drives transmembrane transport and the ATP synthase. Cytochrome c oxidase is the component of the respiratory chain that catalyzes the reduction of oxygen to water. Electrons originating from reduced cytochrome c in the intermembrane space (IMS) are transferred via the dinuclear copper A center (CU(A)) of subunit 2 and heme A of subunit 1 to the active site in subunit 1, a binuclear center (BNC) formed by heme A3 and copper B (CU(B)). The BNC reduces molecular oxygen to 2 water molecules using 4 electrons from cytochrome c in the IMS and 4 protons from the mitochondrial matrix.
  Evidence for the pathway: by similarity

Pathway: oxidative phosphorylation (energy metabolism) in Dasypus novemcinctus (Nine-banded armadillo).
